Regulon: PurR regulon
Species: Streptococcus agalactiae 2603V/R
Database: RegPrecise 3
Biological process: Purine metabolism
Effector: 5-phosphoribosyl 1-pyrophosphate
Regulator family: PurR
Regulator locus tag: SAG1772
Regulog: PurR - Streptococcaceae
Regulator type: Transcription factor
Regulation mode: repressor
Size: 11 genes in 3 operons
Method: comparative genomics reconstruction; positions are relative to the first gene's start codon

Regulated operons:
- guaC. Site: AAAAACGAACATT at -149 (score 5.2). Genes: guaC (SAG1087): GMP reductase (EC 1.7.1.7).
- purD-purE-purK. Site: AAAAGCGAACAAA at -88 (score 4.5). Genes: purD (SAG0043): Phosphoribosylamine--glycine ligase (EC 6.3.4.13); purE (SAG0044): Phosphoribosylaminoimidazole carboxylase catalytic subunit (EC 4.1.1.21); purK (SAG0045): Phosphoribosylaminoimidazole carboxylase ATPase subunit (EC 4.1.1.21).
- purC-purL-purF-purM-purN-SAG0029-purH. Site: AAATACGAACGTT at -108 (score 4.9). Genes: purC (SAG0024): Phosphoribosylaminoimidazole-succinocarboxamide synthase (EC 6.3.2.6); purL (SAG0025): Phosphoribosylformylglycinamidine synthase, synthetase subunit (EC 6.3.5.3) / Phosphoribosylformylglycinamidine synthase, glutamine amidotransferase subunit (EC 6.3.5.3); purF (SAG0026): Amidophosphoribosyltransferase (EC 2.4.2.14); purM (SAG0027): Phosphoribosylformylglycinamidine cyclo-ligase (EC 6.3.3.1); purN (SAG0028): Phosphoribosylglycinamide formyltransferase (EC 2.1.2.2); SAG0029: Acetyltransferase, GNAT family; purH (SAG0030): IMP cyclohydrolase (EC 3.5.4.10) / Phosphoribosylaminoimidazolecarboxamide formyltransferase (EC 2.1.2.3).
